Relations of Homo sapiens EGFL6 in Comparative Toxicogenomics Database, through Pathway Commons
Gene-to-gene relations here were derived automatically, often by joining two papers through a shared chemical. They need not mean that one gene acts on the other.

EGFL6 has its expression controlled by NOG [PMID 27188386].
EGFL6 is affected by 2,3,7,8-tetrachlorodibenzodioxine [PMID 36370075]; Arsenic Trioxide [PMID 26705709]; CGP 52608 [PMID 28238834]; N(alpha)-methyl-L-tryptophan [PMID 31054353]; S-(1,2-dichlorovinyl)-L-cysteine [PMID 35811015]; aflatoxin B1 [PMID 27153756, 30157460]; amiodarone [PMID 19774075]; benzo[a]pyrene [PMID 27901495]; bisphenol A [PMID 31601247]; cadmium atom [PMID 21120746]; cyclosporin A [PMID 33631201]; cytarabine [PMID 21198554]; dorsomorphin [PMID 27188386]; fulvestrant [PMID 31601247]; indometacin [PMID 24737281]; lipopolysaccharide [PMID 35811015]; rotenone [PMID 29955902, 36586010]; silicon dioxide [PMID 25351596]; trichostatin A [PMID 24935251]; valproic acid [PMID 24896083, 25979313, 28001369, 29154799]; vorinostat [PMID 26272509, 27188386]; zoledronic acid [PMID 24714768].
EGFL6 is in a complex with RORA.